sec23b (ZFIN:ZDB-GENE-030131-5479)
GO-CAM causal activity model. Organism: Danio rerio.

Annotated activities:
- sec23b acts causally upstream of or within embryonic neurocranium morphogenesis [PMID 16980978]
- sec23b acts causally upstream of or within erythrocyte development [PMID 19561605]
- sec23b acts causally upstream of or within cartilage development [PMID 16980978]